Reaction: NADH + H+ + 1,2-Dithiolanecaproic acid <-> NAD+ + 7,9-Dimercaptononanoic acid (SABIO-RK)

Sus scrofa: dihydrolipoyl dehydrogenase (EC 1.8.1.4).
  1,2-Dithiolanecaproic acid + NADH + H+ => 7,9-Dimercaptononanoic acid + NAD+; 30 °C; Vmax 0.0001167 ± 8.333e-07 mol s^-1 g^-1, concentration(unknown compound) 0.008 mg/ml, Km(1,2-Dithiolanecaproic acid) 0.073 ± 0.00013 M, concentration(1,2-Dithiolanecaproic acid) 0 to 0.01 M